Possible mechanism of reciprocal enhancement between innate and adaptive immunity, through NF-kB and STAT-1/IRF-1 pathway
Gene expression profiling in acute allograft rejection: challenging the immunologic constant of rejection hypothesis. Tara L Spivey, et al. J Transl Med. 2011;9:174-174. PMC3213224, F3

Possible mechanism of reciprocal enhancement between innate and adaptive immunity, through NF-kB and STAT-1/IRF-1 pathway. This sketch is built according to genes often described as upregulated during acute allograft rejection in human studies. NF-kB can be activated by a variety of inflammatory stimuli. For example, the engagement of toll-like receptors (TLRs) by the endogenous danger-associated molecules may lead to NF-kB activation and transcription of NF-kB induced genes, including TNF-α. TNF-α is a potent activator of NF-kB, thus forming an amplifying feed-forward loop. Indeed, NF-kB, through inducing transcription of CXCR3 and CCR5 ligands (e.g. CXCL9, -10 and CCL5 respectively), engages Th1 cells, CTLs and NK cells since all express CXCR3 and CCR5. These cells in turn produce IFN-γ with consequent activation of the STAT-1/IRF-1 pathway leading to further production of chemoattractants (CCR5 and CXCR3 ligands) with amplification of the IFN-γ response. IRF-1 can also induce TNF-α production, with further amplification of the loop.

Automatic matches of the figure's words to Homo sapiens gene names (unchecked): CCL5, STAT1, CXCL9, CXCL10, CXCR3, CCR5
Automatic matches of the figure's words to Mus musculus gene names (unchecked): Ccl5, Stat1, Cxcl9, Cxcl10, Cxcr3, Ccr5
